Reaction: L-Thyroxine <-> L-Thyroxine (SABIO-RK)

Homo sapiens: enzyme, SLC7A5 (Q01650), SLC3A2 (P08195). Source: Thyroid hormone transport by the heterodimeric human system L amino acid transporter (PMID 11564694).
  L-Thyroxine => L-Thyroxine; rate law Michaelis-Menten; recombinant; pH 7.5, 25 °C; Km(L-Thyroxine) 7.9e-06 M, concentration(L-Thyroxine) 1e-08 to 1e-05 M
Rattus norvegicus: enzyme, SLC16A2 (Q8K1P8). Source: Identification of monocarboxylate transporter 8 as a specific thyroid hormone transporter (PMID 12871948).
  L-Thyroxine => L-Thyroxine; rate law Michaelis-Menten; recombinant; pH 7.5, 25 °C; Km(L-Thyroxine) 4.7e-06 M, concentration(L-Thyroxine) 1e-09 to 3e-05 M